Network: Antigen processing and presentation by MHC class II molecules
KEGG network element N00590, Homo sapiens
Type: Reference

## Definition
CD74 -> MHCII

## Steps
Step 1: CD74 activates MHCII (HLA-DMA, HLA-DMB, HLA-DOA, HLA-DOB, HLA-DPA1, HLA-DPB1, HLA-DQA1, HLA-DQA2, HLA-DQB1, HLA-DRA, HLA-DRB1, HLA-DRB3, HLA-DRB4, HLA-DRB5).

## Genes
CD74; CD74 molecule (GeneID 972)
HLA-DMA; major histocompatibility complex, class II, DM alpha (GeneID 3108)
HLA-DMB; major histocompatibility complex, class II, DM beta (GeneID 3109)
HLA-DOA; major histocompatibility complex, class II, DO alpha (GeneID 3111)
HLA-DOB; major histocompatibility complex, class II, DO beta (GeneID 3112)
HLA-DPA1; major histocompatibility complex, class II, DP alpha 1 (GeneID 3113)
HLA-DPB1; major histocompatibility complex, class II, DP beta 1 (GeneID 3115)
HLA-DQA1; major histocompatibility complex, class II, DQ alpha 1 (GeneID 3117)
HLA-DQA2; major histocompatibility complex, class II, DQ alpha 2 (GeneID 3118)
HLA-DQB1; major histocompatibility complex, class II, DQ beta 1 (GeneID 3119)
HLA-DRA; major histocompatibility complex, class II, DR alpha (GeneID 3122)
HLA-DRB1; major histocompatibility complex, class II, DR beta 1 (GeneID 3123)
HLA-DRB3; major histocompatibility complex, class II, DR beta 3 (GeneID 3125)
HLA-DRB4; major histocompatibility complex, class II, DR beta 4 (GeneID 3126)
HLA-DRB5; major histocompatibility complex, class II, DR beta 5 (GeneID 3127)

## Network maps
Herpes simplex virus 1 (HSV-1) (nt06168)

## Pathways
Antigen processing and presentation (hsa04612)

## References
Roche PA and Furuta K. The ins and outs of MHC class II-mediated antigen processing and presentation. Nat Rev Immunol 15:203-16 (2015) doi:10.1038/nri3818
Kobayashi KS and van den Elsen PJ. NLRC5: a key regulator of MHC class I-dependent immune responses. Nat Rev Immunol 12:813-20 (2012) doi:10.1038/nri3339
